docosahexaenoate metabolites biosynthesis
Source: HumanCyc, through Pathway Commons. Organism: Homo sapiens.
The pairs below are inferred automatically from reactions and complexes. Any citations are for those, not for the pair itself.

Network:
calcium(2+) affects ALOX12 [PMID 12958179, 25036362, 32324389].
ALOX12 catalyses a step that precedes the step catalysed by ALOX15 [PMID 12590139, 25036362, 32324389, 34029049]; GPX4 [PMID 2217179, 2318885, 2377602, 6816802, 7476373, 8334154 and 6 more].
ALOX15 catalyses a step that precedes the step catalysed by GPX4 [PMID 1662607, 2147774, 2217179, 2318885, 2377602, 2501828 and 13 more].
GPX4 catalyses a step that precedes the step catalysed by ALOX5 [PMID 8605014, 12391014, 12590139, 17114001, 20436486, 22450811 and 2 more].
PTGS2 catalyses a step that precedes the step catalysed by ALOX5 [PMID 7568157, 12391014, 15753205, 17114001].
(4Z,7Z,10Z,13Z,15E,17S,19Z)-17-hydroperoxydocosahexaenoate is consumed under control of ALOX15 [PMID 12590139, 34029049]; GPX4.
17(S)-HDoHE is consumed under control of ALOX5 [PMID 12391014, 12590139].
hydrogen donor is consumed under control of PTGS2 [PMID 7568157, 12391014, 15753205, 16373578].
glutathionate(1-) is consumed under control of GPX4 [PMID 2501828, 6816802, 7476373, 8428933, 8605014, 10549853 and 9 more].
(4Z,7Z,10Z,13Z,16Z,19Z)-docosahexaenoate is consumed under control of ALOX12 [PMID 17476353, 19103881, 25036362, 27791009, 32324389, 34029049]; ALOX15 [PMID 2147774, 12590139, 25713027]; CYP2D6 [PMID 19965576, 25200603]; PTGS2 [PMID 12391014, 17244615, 20436486, 23786234, 25139562, 26712011 and 1 more].
14(S)-HPDHE(1-) is consumed under control of ALOX15 [PMID 32324389]; GPX4.
17(R)-HDoHE(1-) is consumed under control of ALOX5 [PMID 12391014].
19(20)-EpDPE is used to produce 19,20-DiHDPA.
(4Z,7E,9E,11E,13Z,15E,17S,19Z)-7,8-epoxy-17-hydroxydocosahexaenoate is used to produce resolvin D1(1-), resolvin D2(1-).
(4Z,7Z,10Z,13Z,15E,17S,19Z)-17-hydroperoxydocosahexaenoate is used to produce 17(S)-HDoHE, glutathione disulfide(2-).
7S,8S-epoxy-17R-hydroxydocosahexaenoic acid is used to produce aspirin-triggered resolvin D2 [PMID 2995393, 12391014, 17244615, 18437155, 19865173].
7S-hydroperoxy-(4Z,8E,10Z,13Z,16Z,19Z)-docosahexaenoate(1-) is used to produce 7S-hydroxy-(4Z,8E,10Z,13Z,16Z,19Z)-docosahexaenoate(1-), glutathione disulfide(2-).
hydrogen donor is used to produce acceptor [PMID 3107223, 3931955, 6406469, 9378846, 10027795, 11050152 and 4 more]; (4Z,7Z,10Z,14E,16Z,19Z)-13-hydroxydocosahexaenoate, 10-HDoHE, 17(R)-HDoHE(1-), 20-HDoHE.
glutathionate(1-) is used to produce (14S)-HDoHE(1-), (4Z,7Z,10S,11E,13Z,15E,17S,19Z)-10,17-dihydroxydocosahexaenoic acid, 7S-hydroxy-(4Z,8E,10Z,13Z,16Z,19Z)-docosahexaenoate(1-); 17(S)-HDoHE [PMID 8605014, 23201771, 24170573]; glutathione disulfide(2-) [PMID 31912, 237878, 807573, 932033, 1569062, 2501828 and 29 more].
(4Z,7Z,10Z,13Z,16Z,19Z)-docosahexaenoate is used to produce (4Z,7Z,10Z,13Z,15E,17S,19Z)-17-hydroperoxydocosahexaenoate, (4Z,7Z,10Z,13Z,19Z)-16,17-epoxydocosapentaenoic acid, 10-HDoHE, 14(S)-HPDHE(1-), 17(R)-HDoHE(1-), 19(20)-EpDPE, 20-HDoHE, 7S-hydroperoxy-(4Z,8E,10Z,13Z,16Z,19Z)-docosahexaenoate(1-), acceptor; (4Z,7Z,10Z,14E,16Z,19Z)-13-hydroxydocosahexaenoate [PMID 12391014, 20436486, 26712011].
14(S)-HPDHE(1-) is used to produce (14S)-HDoHE(1-), glutathione disulfide(2-).
ALOX12 controls production of (4Z,7Z,10Z,13Z,15E,17S,19Z)-17-hydroperoxydocosahexaenoate [PMID 34029049]; 14(S)-HPDHE(1-) [PMID 25036362, 32324389].
ALOX15 controls production of (4Z,7Z,10Z,13Z,15E,17S,19Z)-17-hydroperoxydocosahexaenoate [PMID 12590139].
ALOX5 controls production of (4Z,7E,9E,11E,13Z,15E,17S,19Z)-7,8-epoxy-17-hydroxydocosahexaenoate [PMID 8376607]; 7S,8S-epoxy-17R-hydroxydocosahexaenoic acid [PMID 6322165, 8376607, 12391014].
CYP2D6 controls production of 19(20)-EpDPE [PMID 19965576].
GPX4 controls production of (14S)-HDoHE(1-); 17(S)-HDoHE [PMID 8605014, 23201771, 24170573]; (4Z,7Z,10S,11E,13Z,15E,17S,19Z)-10,17-dihydroxydocosahexaenoic acid [PMID 34029049]; glutathione disulfide(2-) [PMID 2501828, 6816802, 7476373, 8428933, 8605014, 10549853 and 9 more].
PTGS2 controls production of acceptor [PMID 7568157, 12391014, 15753205, 16373578]; 17(R)-HDoHE(1-) [PMID 12391014]; (4Z,7Z,10Z,14E,16Z,19Z)-13-hydroxydocosahexaenoate [PMID 12391014, 20436486, 26712011].
Each of (4Z,7Z,10Z,13Z,15E,17S,19Z)-17-hydroperoxydocosahexaenoate, 7S-hydroperoxy-(4Z,8E,10Z,13Z,16Z,19Z)-docosahexaenoate(1-) reacts with glutathionate(1-).
hydrogen donor reacts with (4Z,7Z,10Z,13Z,16Z,19Z)-docosahexaenoate.
glutathionate(1-) reacts with 14(S)-HPDHE(1-).

Genes (6): ALOX12, ALOX15, ALOX5, CYP2D6, GPX4, PTGS2
Small molecules (25): (14S)-HDoHE(1-); (4Z,7E,9E,11E,13Z,15E,17S,19Z)-7,8-epoxy-17-hydroxydocosahexaenoate; (4Z,7Z,10S,11E,13Z,15E,17S,19Z)-10,17-dihydroxydocosahexaenoic acid; (4Z,7Z,10Z,13Z,15E,17S,19Z)-17-hydroperoxydocosahexaenoate; (4Z,7Z,10Z,13Z,16Z,19Z)-docosahexaenoate; (4Z,7Z,10Z,13Z,19Z)-16,17-epoxydocosapentaenoic acid; (4Z,7Z,10Z,14E,16Z,19Z)-13-hydroxydocosahexaenoate; 10-HDoHE; 14(S)-HPDHE(1-); 17(R)-HDoHE(1-); 17(S)-HDoHE; 19(20)-EpDPE; 19,20-DiHDPA; 20-HDoHE; 7S,8S-epoxy-17R-hydroxydocosahexaenoic acid; 7S-hydroperoxy-(4Z,8E,10Z,13Z,16Z,19Z)-docosahexaenoate(1-); 7S-hydroxy-(4Z,8E,10Z,13Z,16Z,19Z)-docosahexaenoate(1-); acceptor; aspirin-triggered resolvin D2; calcium(2+); glutathionate(1-); glutathione disulfide(2-); hydrogen donor; resolvin D1(1-); resolvin D2(1-)